Caption: Pharmacokinetics and metabolism of SPRMs. Oral administration of SPRMs is frequently absorbed in the gastrointestinal tract and transported directly to the liver. All the SPRMs are primarily metabolized in the liver by cytochromes. Monodemethylated, didemethylated, and hydroxylated metabolites of mifepristone are produced by demethylation and hydroxylation metabolic pathway. The asoprisnil metabolites are produced by 17β-O-demethylation, which further conjugated with glutathione (SG). Like mifepristone, telapristone acetate and ulipristal acetate UPA produce mono and didemethylated metabolites, as well as hydroxylated metabolite. It has been proposed that vilaprisan undergoes reduction to produce hydroxyl derivatives, which further oxidate to produce various metabolites. All the SPRM metabolites are further catalyzed by CYP3A4 and aldoketoreductases. The unabsorbed parent compounds and metabolites are eliminated via urine and feces.
Paper: Selective Progesterone Receptor Modulators—Mechanisms and Therapeutic Utility. Md Soriful Islam, et al. Endocr Rev. 2020 Oct;41(5):bnaa012. PMC8659360, F5
Pathway figure: Selective Progesterone Receptor Modulators—Mechanisms and Therapeutic Utility
